EC 3.1.21.3: type I site-specific deoxyribonuclease (BRENDA) (part 3 of 3)
Reaction: endonucleolytic cleavage of DNA to give random double-stranded fragments with terminal 5'-phosphates; ATP is simultaneously hydrolysed

Application:
- inactivation of the hsdR gene of the Sau1 type I restriction-modification system is responsible for the high transformation efficiency of RN4220; Staphylococcus aureus [Veiga 2009]
- transcription of both the restriction endonuclease and methyltransferase genes is controlled by interdependent regulatory loops governed by the C.Esp1396I protein; synthetic construct [Bogdanova 2009]
- biotechnology (potential uses for EcoR124I as a nanoactuator within a biosensor in the field of bionanotechnology. It may be used as a molecular dynamo that can measure events from single molecules of DNA, providing a highly sensitive biosensor for detecting events that interrupt translocation events); Escherichia coli [Youell 2008]
- medicine (identification of a putative restriction-modification system EcoA0ORF42P in the commensal Escherichia coli strain A0 34/86 (O83: K24: H31), which is efficiently used at Czech paediatric clinics for prophylaxis and treatment of nosocomial infections and diarrhoea of preterm and newborn infants. This type I R-M system is a member of the type IB family, but is not an isoschizomer of either any prototype of the type IB members or any sequenced putative IB R-M systems. It is designated as EcoAO83I, the DNA recognition sequence of the EcoAO83I is GGA(8N)ATGC. Combination of the classical biochemical and bacterial genetics approaches with comparative genomics may contribute effectively to further classification of many other putative type-I enzymes, especially in clinical samples); Escherichia coli [Weiserova 2008]

Names used:
- 27 isoschizomers identified among 26 clinical Escherichia coli strains. Without exception, all 26 strains produce one or two type I enzymes. The two most common isoschizomers are Eco377I and Eco646I, which between them account for 48% (13/27) of the R-M systems identified in these strains. The classical type I enzymes (EcoBI, EcoKI and EcoAI) accounted for only 30% (8/27) in clinical samples; Escherichia coli [Ryu 2008]
- a complete listing of all these enzymes and their recognition sites has been produced by R.J. Roberts, this list is updated annually; Escherichia coli, Citrobacter freundii [Roberts 1990, Roberts 1983]
- BsaHI restriction-modification system; Geobacillus stearothermophilus [Neely 2008]
- C.PvuII; Escherichia coli K-12 [Mruk 2009]
- CfrAI; Citrobacter freundii [Sjoestroem 1978, Roberts 1990]
- Eco377I; Escherichia coli [Ryu 2008, Loenen 2014]
- Eco394I; Escherichia coli [Kasarjian 2005, Ryu 2008, Loenen 2014]
- Eco585I; Escherichia coli [Ryu 2008, Loenen 2014]
- Eco646I; Escherichia coli [Ryu 2008, Loenen 2014]
- Eco777I; Escherichia coli [Ryu 2008]
- Eco826I; Escherichia coli [Kasarjian 2005, Ryu 2008, Loenen 2014]
- Eco851I; Escherichia coli [Kasarjian 2005, Ryu 2008, Loenen 2014]
- Eco912I; Escherichia coli [Kasarjian 2005, Ryu 2008, Loenen 2014]
- EcoA0ORF42P; Escherichia coli [Weiserova 2008]
- EcoAI; Escherichia coli, Staphylococcus aureus [Sjoestroem 1978, McClelland 2005, Jindrova 2005, Weiserova 2008, Ryu 2008, Roberts 2013, Loenen 2014]
- EcoAO83I; Escherichia coli [Weiserova 2008]
- EcoBI; Escherichia coli [Sjoestroem 1978, Ryu 2008, Loenen 2014]
- EcoDI; Escherichia coli [Sjoestroem 1978, Ryu 2008, Loenen 2014]
- EcoDXXI; Escherichia coli [Meister 1993, Sjoestroem 1978, Ryu 2008, Loenen 2014]
- EcoEI; Escherichia coli [Sjoestroem 1978, Weiserova 2008, Ryu 2008, Loenen 2014]
- EcoGIV; Escherichia coli [Loenen 2014]
- EcoK; Escherichia coli [Endlich 1981]
- EcoKI; Escherichia coli [Sjoestroem 1978, McClelland 2005, Jindrova 2005, Ryu 2008, Loenen 2014]
- EcoKI type I DNA restriction enzyme; Escherichia coli [Neaves 2009]
- EcoKI type I restriction-modification system; Escherichia coli K-12 [Roer 2015]
- EcoprrI; Escherichia coli [Ryu 2008, Loenen 2014]
- EcoR; Escherichia coli [Endlich 1981]
- EcoR124; Escherichia coli [Loenen 2014]
- EcoR124/3I; Escherichia coli [Sjoestroem 1978]
- EcoR124I; Escherichia coli [Abadjieva 1993, Taylor 1993, Janscak 1998, Sjoestroem 1978, McClelland 2005, Bianco 2005, Seidel 2004, Jindrova 2005, Youell 2008, Ryu 2008, Lapkouski 2009, Sinha 2014]
- EcoR124II; Escherichia coli [Ryu 2008]
- EcoRII modification enzyme; Escherichia coli [Ohno 2008]
- EcoRII RM gene complex; Escherichia coli [Ohno 2008]
- EcoRII system; Escherichia coli [Ohno 2008]
- Esp1396I; synthetic construct [Bogdanova 2009]
- HpyAXII restriction-modification system; Helicobacter pylori [Humbert 2008]
- HsdM; Vibrio vulnificus [Park 2012]
- HsdR (restriction subunit); Escherichia coli [Loenen 2014]
- HsdR (subunit); Escherichia coli, Staphylococcus aureus [Sinha 2014, Roberts 2013]
- HsdR (subunit of the Escherichia coli type I restriction-modification system EcoR124); Escherichia coli [Csefalvay 2015]
- hsdS; Streptococcus suis [Xu 2017]
- KpnBI; Klebsiella pneumoniae [Chin 2004]
- PspGI endonuclease; Pyrococcus sp. [Carpenter 2008]
- PspGI restriction-modification system; Pyrococcus sp. [Carpenter 2008]
- R. BsaHI; Geobacillus stearothermophilus [Neely 2008]
- R.EcoR124INT; Escherichia coli [Taylor 2012]
- R.HpyAXII; Helicobacter pylori [Humbert 2008]
- R.PspGI; Pyrococcus sp. [Carpenter 2008]
- REase; Escherichia coli [Loenen 2014]
- RecoK; Escherichia coli [Zinkevich 1992, Weiserova 1993]
- Sau1; Staphylococcus aureus [Waldron 2006, Roberts 2013]
- Sau1 (type I restriction and modification system); Staphylococcus aureus [Cooper 2017]
- Sau1 type I restriction-modification system; Staphylococcus aureus [Veiga 2009]
- Sau1 Type I RM system; Staphylococcus aureus [Cooper 2017]
- SauMW2I; Staphylococcus aureus [Roberts 2013]
- SauMW2II; Staphylococcus aureus [Roberts 2013]
- SauN315I; Staphylococcus aureus [Roberts 2013]
- SauN315II; Staphylococcus aureus [Roberts 2013]
- StyLTIII; Salmonella-Escherichia coli hybrid [Ryu 2008]
- StySBI; Salmonella enterica subsp. enterica serovar Typhi [Roberts 1990]
- StySEAI; Salmonella-Escherichia coli hybrid [Ryu 2008]
- StySGI; Salmonella-Escherichia coli hybrid [Ryu 2008]
- StySJI; Salmonella enterica subsp. enterica serovar Typhi [Roberts 1990]
- StySKI; Salmonella-Escherichia coli hybrid [Ryu 2008]
- StySPI; Salmonella enterica subsp. enterica serovar Typhi, Salmonella-Escherichia coli hybrid [Roberts 1990, Ryu 2008]
- StySQI; Salmonella enterica subsp. enterica serovar Typhi [Roberts 1990]
- type I R-M enzyme; Escherichia coli [van Noort 2004, Youell 2008, Loenen 2014]
- type I R-M system; Escherichia coli [Weiserova 2008]
- type I restriction enzyme; Vibrio vulnificus YJ016, Escherichia coli, Salmonella-Escherichia coli hybrid, Vibrio vulnificus, Staphylococcus aureus [Uyen 2008, Ryu 2008, Lee 2009, Uyen 2009, Park 2012, Roberts 2013, Loenen 2014, Taylor 2012]
- type I restriction modification enzyme; Escherichia coli [Seidel 2004]
- type I restriction-modification enzyme; Escherichia coli [van Noort 2004, Youell 2008, Lapkouski 2009, Sinha 2014]
- type I restriction-modification system; Escherichia coli [Weiserova 2008]
- type I restriction-modification system EcoR124I; Escherichia coli [Grinkevich 2016]
- type IB restriction enzyme; Escherichia coli [Weiserova 2008]
- type II R-M system; Helicobacter pylori [Humbert 2008]
- type II restriction-modification system; Escherichia coli K-12 [Mruk 2009]

Organism:
- enzyme EcoKI; Escherichia coli [Thomas 2003]

References:
[Abadjieva 1993] Abadjieva, A.; Patel, J.; Webb, M.; Zinkevich, V.; Firman, K. A deletion mutant of the type IC restriction endonuclease EcoR124I expressing a novel DNA specificity (1993), Nucleic Acids Res., 21, 4435-4443.
[Taylor 1993] Taylor, I.; Watts, D.; Kneale, G. Substrate recognition and selectivity in the type IC DNA modification methylase M.EcoR124I (1993), Nucleic Acids Res., 2, 4929-4935.
[Zinkevich 1992] Zinkevich, V.; Heslop, P.; Glover, S.W.; Weiserova, M.; Hubacek, J.; Firman, K. Mutation in the specificity polypeptide of the type I restriction endonuclease R*EcoK that affects subunit assembly (1992), J. Mol. Biol., 227, 597-601.
[Meister 1993] Meister, J.; MacWilliams, M.; Hubner, P.; Jutte, H.; Skrzypek, E.; Piekarowicz, A.; Bickle, T.A. Macroevolution by transposition: drastic modification of DNA recognition by a type I restriction enzyme following Tn5 transposition (1993), EMBO J., 12, 4585-4591.
[Janscak 1998] Janscak, P.; Dryden, D.T.F.; Firman, K. Analysis of the subunit assembly of the typeIC restriction-modification enzyme EcoR124I (1998), Nucleic Acids Res., 26, 4439-4445.
[Endlich 1981] Endlich, B.; Linn, S. Type I restriction enzymes (1981), The Enzymes, 3rd Ed. (Boyer, P. D. , ed. ), 14, 137-156.
[Sjoestroem 1978] Sjoestroem, J.E.; Loefdahl, S.; Philipson, L. Biological characteristics of a type I restriction-modification system in Staphylococcus aureus (1978), J. Bacteriol., 133, 1144-1149.
[Roberts 1990] Roberts, R.J. Restriction enzymes and their isoschizomers (1990), Nucleic Acids Res., 18, 2331-2365.
[Roberts 1983] Roberts, R.J. Restriction and modification enzymes and their recognition sequences (1983), Nucleic Acids Res., 11, r135-r167.
[Weiserova 1993] Weiserova, M.; Janscak, P.; Benada, O.; Hubacek, J.; Zinkevich, V.E.; Glover, S.W.; Firman, K. Cloning, production and characterisation of wild type and mutant forms of the R*EcoK endonucleases (1993), Nucleic Acids Res., 21, 373-379.
[Thomas 2003] Thomas, A.T.; Brammar, W.J.; Wilkins, B.M. Plasmid R16 ArdA protein preferentially targets restriction activity of the type I restriction-modification system EcoKI (2003), J. Bacteriol., 185, 2022-2025.
[McClelland 2005] McClelland, S.E.; Dryden, D.T.F.; Szczelkun, M.D. Continous asay for DNA translocation using fluorescent triplex dissociation: application to type I restriction endonucleases (2005), J. MOl. Biol., 348, 895-915.
[Bianco 2005] Bianco, P.R.; Hurley, E.M. The type I restriction endonuclease EcoR124I, couples ATP hydrolysis to bidirectional DNA translocation (2005), J. Mol. Biol., 352, 837-859.
[Seidel 2004] Seidel, R.; van Noort, J.; van der Scheer, C.; Bloom, J.G.; Dekker, N.H.; Dutta, C.F.; Blundell, A.; Robinson, T.; Firman, K.; Dekker, C. Real-time observation of DNA translocation by the type I restriction modification enzyme EcoR124I (2004), Nat. Struct. Mol. Biol., 11, 838-843.
[van Noort 2004] van Noort, J.; van der Heijden, T.; Dutta, C.F.; Firman, K.; Dekker, C. Initiation of translocation by Type I restriction-modification enzymes is associated with a short DNA extrusion (2004), Nucleic Acids Res., 32, 6540-6547.
[Chin 2004] Chin, V.; Valinluck, V.; Magaki, S.; Ryu, J. KpnBI is the prototype of a new family (IE) of bacterial type I restriction-modification system (2004), Nucleic Acids Res., 32, e138.
[Jindrova 2005] Jindrova, E.; Schmid-Nuoffer, S.; Hamburger, F.; Janscak, P.; Bickle, T.A. On the DNA cleavage mechanism of type I restriction enzymes (2005), Nucleic Acids Res., 33, 1760-1766.
[Kasarjian 2005] Kasarjian, J.K.; Kodama, Y.; Iida, M.; Matsuda, K.; Ryu, J. Four new type I restriction enzymes identified in Escherichia coli clinical isolates (2005), Nucleic Acids Res., 33, e114.
[Waldron 2006] Waldron, D.E.; Lindsay, J.A. Sau1: a novel lineage-specific type I restriction-modification system that blocks horizontal gene transfer into Staphylococcus aureus and between S. aureus isolates of different lineages (2006), J. Bacteriol., 188, 5578-5585.
[Neely 2008] Neely, R.K.; Roberts, R.J. The BsaHI restriction-modification system: cloning, sequencing and analysis of conserved motifs (2008), BMC Mol. Biol., 9, 48.
[Ohno 2008] Ohno, S.; Handa, N.; Watanabe-Matsui, M.; Takahashi, N.; Kobayashi, I. Maintenance forced by a restriction-modification system can be modulated by a region in its modification enzyme not essential for methyltransferase activity (2008), J. Bacteriol., 190, 2039-2049.
[Carpenter 2008] Carpenter, M.A.; Bhagwat, A.S. DNA base flipping by both members of the PspGI restriction-modification system (2008), Nucleic Acids Res., 36, 5417-5425.
[Humbert 2008] Humbert, O.; Salama, N.R. The Helicobacter pylori HpyAXII restriction-modification system limits exogenous DNA uptake by targeting GTAC sites but shows asymmetric conservation of the DNA methyltransferase and restriction endonuclease components (2008), Nucleic Acids Res., 36, 6893-6906.
[Mruk 2009] Mruk, I.; Blumenthal, R.M. Tuning the relative affinities for activating and repressing operators of a temporally regulated restriction-modification system (2009), Nucleic Acids Res., 37, 983-998.
[Uyen 2008] Uyen, N.T.; Nishi, K.; Park, S.Y.; Choi, J.W.; Lee, H.J.; Kim, J.S. Crystallization and preliminary X-ray diffraction analysis of the HsdR subunit of a putative type I restriction enzyme from Vibrio vulnificus YJ016 (2008), Acta Crystallogr. Sect. F, 64, 926-928.
[Veiga 2009] Veiga, H.; Pinho, M.G. Inactivation of the Sau1 Type I restriction-modification system is not sufficient to generate Staphylococcus aureus strains capable of efficiently accepting foreign DNA (2009), Appl. Environ. Microbiol., 75, 3034-3038.
[Weiserova 2008] Weiserova, M.; Ryu, J. Characterization of a restriction modification system from the commensal Escherichia coli strain A0 34/86 (O83:K24:H31) (2008), BMC Microbiol., 8, 106.
[Youell 2008] Youell, J.; Firman, K. EcoR124I: from plasmid-encoded restriction-modification system to nanodevice (2008), Microbiol. Mol. Biol. Rev., 72, 365-77.
[Ryu 2008] Ryu, J.; Rowsell, E. Quick identification of type I restriction enzyme isoschizomers using newly developed ptypeI and reference plasmids (2008), Nucleic Acids Res., 36, e81.
[Neaves 2009] Neaves, K.J.; Cooper, L.P.; White, J.H.; Carnally, S.M.; Dryden, D.T.; Edwardson, J.M.; Henderson, R.M. Atomic force microscopy of the EcoKI type I DNA restriction enzyme bound to DNA shows enzyme dimerization and DNA looping (2009), Nucleic Acids Res., 37, 2053-2063.
[Bogdanova 2009] Bogdanova, E.; Zakharova, M.; Streeter, S.; Taylor, J.; Heyduk, T.; Kneale, G.; Severinov, K. Transcription regulation of restriction-modification system Esp1396I (2009), Nucleic Acids Res., 37, :3354-3366.
[Lee 2009] Lee, H.J.; Nishi, K.; Song, J.M.; Kim, J.S. Expression, crystallization and preliminary X-ray diffraction analysis of a modification subunit of a putative type I restriction enzyme from Vibrio vulnificus YJ016 (2009), Acta Crystallogr. Sect. F, 65, 1271-1273.
[Lapkouski 2009] Lapkouski, M.; Panjikar, S.; Janscak, P.; Smatanova, I.K.; Carey, J.; Ettrich, R.; Csefalvay, E. Structure of the motor subunit of type I restriction-modification complex EcoR124I (2009), Nat. Struct. Mol. Biol., 16, 94-95.
[Uyen 2009] Uyen, N.T.; Park, S.Y.; Choi, J.W.; Lee, H.J.; Nishi, K.; Kim, J.S. The fragment structure of a putative HsdR subunit of a type I restriction enzyme from Vibrio vulnificus YJ016: implications for DNA restriction and translocation activity (2009), Nucleic Acids Res., 37, 6960-6969.
[Park 2012] Park, S.Y.; Lee, H.J.; Song, J.M.; Sun, J.; Hwang, H.J.; Nishi, K.; Kim, J.S. Structural characterization of a modification subunit of a putative type I restriction enzyme from Vibrio vulnificus YJ016 (2012), Acta Crystallogr. Sect. D, 68, 1570-1577.
[Sinha 2014] Sinha, D.; Shamayeva, K.; Ramasubramani, V.; Reha, D.; Bialevich, V.; Khabiri, M.; Guzanova, A.; Milbar, N.; Weiserova, M.; Csefalvay, E.; Carey, J.; Ettrich, R. Interdomain communication in the endonuclease/motor subunit of type I restriction-modification enzyme EcoR124I (2014), J. Mol. Model., 20, 2334.
[Roberts 2013] Roberts, G.A.; Houston, P.J.; White, J.H.; Chen, K.; Stephanou, A.S.; Cooper, L.P.; Dryden, D.T.; Lindsay, J.A. Impact of target site distribution for Type I restriction enzymes on the evolution of methicillin-resistant Staphylococcus aureus (MRSA) populations (2013), Nucleic Acids Res., 41, 7472-7484.
[Loenen 2014] Loenen, W.A.; Dryden, D.T.; Raleigh, E.A.; Wilson, G.G. Type I restriction enzymes and their relatives (2014), Nucleic Acids Res., 42, 20-44.
[Taylor 2012] Taylor, J.E.; Swiderska, A.; Artero, J.B.; Callow, P.; Kneale, G. Structural and functional analysis of the symmetrical Type I restriction endonuclease R.EcoR124I(NT) (2012), PLoS ONE, 7, e35263.
[Grinkevich 2016] Grinkevich, P.; Iermak, I.; Luedtke, N.A.; Mesters, J.R.; Ettrich, R.; Ludwig, J. pHluorin-assisted expression, purification, crystallization and X-ray diffraction data analysis of the C-terminal domain of the HsdR subunit of the Escherichia coli type I restriction-modification system EcoR124I (2016), Acta Crystallogr. Sect. F, 72, 672-676 .
[Xu 2017] Xu, B.; Zhang, P.; Li, W.; Liu, R.; Tang, J.; Fan, H. hsdS, Belonging to the tType I restriction-modification system, contributes to the Streptococcus suis serotype 2 survival ability in phagocytes (2017), Front. Microbiol., 8, 1524 .
[Roer 2015] Roer, L.; Aarestrup, F.; Hasman, H. The EcoKI type I restriction-modification system in Escherichia coli affects but is not an absolute barrier for conjugation (2015), J. Bacteriol., 197, 337-342 .
[Cooper 2017] Cooper, L.P.; Roberts, G.A.; White, J.H.; Luyten, Y.A.; Bower, E.K.M.; Morgan, R.D.; Roberts, R.J.; Lindsay, J.A.; Dryden, D.T.F. DNA target recognition domains in the type I restriction and modification systems of Staphylococcus aureus (2017), Nucleic Acids Res., 45, 3395-3406 .
[Csefalvay 2015] Csefalvay, E.; Lapkouski, M.; Guzanova, A.; Csefalvay, L.; Baikova, T.; Shevelev, I.; Bialevich, V.; Shamayeva, K.; Janscak, P.; Kuta Smatanova, I.; Panjikar, S.; Carey, J.; Weiserova, M.; Ettrich, R. Functional coupling of duplex translocation to DNA cleavage in a type I restriction enzyme (2015), PLoS ONE, 10, e0128700 .